MNXR111082: 22alpha-hydroxy-5alpha-campestan-3-one:NADP+ delta4-oxidoreductase

Reaction: (22S)-22-hydroxycampest-4-en-3-one (MNXM1371528) + H(+) (MNXM1) + NADPH (MNXM738702) = NADP(+) (MNXM5) + (22S,24R)-22-hydroxy-5alpha-ergostan-3-one (MNXM730419)
Mass and charge balanced.
EC numbers: 1.3.1.-; 1.3.1.22 (3-oxo-5alpha-steroid 4-dehydrogenase (NADP(+))); 1.3.99.-

The same reaction in each source database:
- KEGG R07447 (22alpha-hydroxy-5alpha-campestan-3-one:NADP+ delta4-oxidoreductase): (22S)-22-Hydroxycampest-4-en-3-one + NADPH + H+ <=> 22alpha-Hydroxy-5alpha-campestan-3-one + NADP+
- MetaCyc RXN-4229: (22S)-22-hydroxy-5alpha-campestan-3-one + NADP+ <= H+ + (22S)-22-hydroxy-campest-4-en-3-one + NADPH
- Rhea 69987: (22S,24R)-22-hydroxy-5alpha-ergostan-3-one + NADP(+) = (22S)-22-hydroxycampest-4-en-3-one + NADPH + H(+)
- ModelSEED rxn07280 (22alpha-Hydroxy-campest-4-en-3-one,NADPH:steroid 5alpha-reductase; 22alpha-hydroxy-5alpha-campestan-3-one:NADP+ delta4-oxidoreductase; R07447): NADPH + H+ + 22alpha-Hydroxy-campest-4-en-3-one = NADP + 22alpha-Hydroxy-5alpha-campestan-3-one
- ModelSEED rxn33350 (22alpha-Hydroxy-campest-4-en-3-one,NADPH:steroid 5alpha-reductase; 22alpha-hydroxy-5alpha-campestan-3-one:NADP+ delta4-oxidoreductase; rxn1142_r): NADPH + H+ + 22alpha-Hydroxy-campest-4-en-3-one = NADP + 22alpha-Hydroxy-5alpha-campestan-3-one
- ModelSEED rxn33351 (22alpha-Hydroxy-campest-4-en-3-one,NADPH:steroid 5alpha-reductase; 22alpha-hydroxy-5alpha-campestan-3-one:NADP+ delta4-oxidoreductase; rxn1142_x): NADPH + H+ + 22alpha-Hydroxy-campest-4-en-3-one = NADP + 22alpha-Hydroxy-5alpha-campestan-3-one
- ModelSEED rxn33357 (22alpha-Hydroxy-campest-4-en-3-one,NADPH:steroid 5alpha-reductase; 22alpha-hydroxy-5alpha-campestan-3-one:NADP+ delta4-oxidoreductase; rxn1142_g): NADPH + H+ + 22alpha-Hydroxy-campest-4-en-3-one = NADP + 22alpha-Hydroxy-5alpha-campestan-3-one
